Automatic matches of the figure's words to Homo sapiens gene names (unchecked): SMO, PTCH1, SUFU, GLI1, PTCH2, GLI3, GLI2

Caption: Hedgehog signaling, vismodegib action, and acquired resistance. The Hedgehog pathway is normally regulated through a cascade of primarily inhibitory signals. Any of 3 mammalian Hedgehog (Hh) ligands (Sonic, Indian, or Desert Hedgehog) bind to cell surface PTCH1. Ligand binding to PTCH1 relieves PTCH1 inhibition of the critical activator of Hedgehog signaling, SMO. PTCH1 deficiency, found in the majority of BCC and about 30% of medulloblastoma, is associated with constitutive, ligand-independent activation of SMO. In mammalian cells, derepression of SMO is associated with its translocation from internal vesicles to the cell membrane cilium (not shown). Active SMO signals downstream through an intermediary Sufu, promoting the release of Gli family transcription factors, which can then translocate to the nucleus to affect gene transcription. There are multiple Gli proteins whose functions are somewhat cell type dependent; in general, Gli2 seems to be a particularly strong activator of downstream gene transcription (along with Gli1), while Gli3 is inhibitory in most contexts. Pathway activation and release from Sufu can lead to proteosomal degradation of Gli3 and to preferential nuclear translocation of Gli1 and Gli2, which activate transcription of multiple target genes, including key regulators of the Hedgehog pathway, notably Gli1 and PTCH1. Vismodegib binds to the extracellular domain of SMO, markedly inhibiting downstream signaling, even in the absence of PTCH1. The first documented mechanism of clinical acquired resistance to vismodegib is a secondary mutation in the extracellular domain of SMO, D473H (indicated in the inset as a red circle), which prevents vismodegib binding.
Paper: Vismodegib. Charles M. Rudin. Clin Cancer Res. ;18(12):3218-3222. PMC3715061, F1
Pathway figure: Hedgehog signaling, vismodegib action, and acquired resistance
